anaerobic carbon-monoxide dehydrogenase iron sulfur subunit
KEGG ortholog K00196
Symbol: cooF

## Reactions catalysed
  CO + H2O + 2 Oxidized ferredoxin <=> CO2 + 2 Reduced ferredoxin + 2 H+ (R07157)
  2,4-Diamino-6-nitrotoluene <=> 2,4-Diamino-6-hydroxylaminotoluene (R08034)

## Pathways
  Nitrotoluene degradation (map00633)
  Methane metabolism (map00680)
  Carbon fixation pathways in prokaryotes (map00720)
  Metabolic pathways (map01100)
  Microbial metabolism in diverse environments (map01120)
  Carbon metabolism (map01200)

## Cross-references
  COG: COG1142

## References
  Gonzalez JM and Robb FT. Genetic analysis of Carboxydothermus hydrogenoformans carbon monoxide dehydrogenase genes cooF and cooS. FEMS Microbiol Lett 191:243-7 (2000) doi:10.1111/j.1574-6968.2000.tb09346.x
